A KEGG ortholog group

Reactions catalysed
  3 3'-(Hydroxy)phthioceranyl-2'-palmitoyl(stearoyl)-2-O-sulfo-alpha,alpha-trehalose <=> 3,6,6'-Tris-(hydroxy)phthioceranyl-2-palmitoyl(stearoyl)-2'-sulfo-alpha,alpha-trehalose + 2 2'-Palmitoyl/stearoyl-2-O-sulfo-alpha,alpha-trehalose (R12348)

Functional classification
  KEGG Orthology (KO) > Not Included in Pathway or Brite > Unclassified: metabolism > Enzymes with EC numbers
  Enzymes > 2. Transferases > 2.3  Acyltransferases > 2.3.1  Transferring groups other than aminoacyl groups > 2.3.1.284  this ortholog

Name of this ortholog: 3'-(hydroxy)phthioceranyl-2'-palmitoyl(stearoyl)-2-O-sulfo-trehalose (hydroxy)phthioceranyltransferase
KEGG ortholog K23416
Symbol: chp1
EC: 2.3.1.284

Genes in model organisms
  Mycobacterium tuberculosis H37Rv: Rv3822

References
  Seeliger JC et al. Elucidation and chemical modulation of sulfolipid-1 biosynthesis in Mycobacterium tuberculosis. J Biol Chem 287:7990-8000 (2012) doi:10.1074/jbc.M111.315473
